RN7SL316P (Homo sapiens): relations recorded in Comparative Toxicogenomics Database

RN7SL316P is affected by testosterone [PMID 33359661].